Ioxitalamic acid Predicted Metabolism Pathway new (PW176074)

Organism: Homo sapiens
Category: Metabolic

Proteins:
Cytochrome P450 3A4 (CYP3A4, P08684)

Compounds and other labels in the diagram:
Liver

Description:
Metabolites of Ioxitalamic acid are predicted with biotransformer.

References:
PMID 35536252